RHEA:53224: 16alpha,17alpha-dihydroxypregnenolone + reduced [NADPH--hemoprotein reductase] + O2 = 3beta,16alpha-dihydroxy-androst-5-en-17-one + acetate + oxidized [NADPH--hemoprotein reductase] + H2O + 2 H(+)

Left side:
- 16alpha,17alpha-dihydroxypregnenolone [16α,17α-dihydroxypregnenolone]: CHEBI:137049; formula C21H32O4, charge 0; SMILES CC(=O)[C@@]1(O)[C@H](O)C[C@H]2[C@@H]3CC=C4C[C@@H](O)CC[C@]4(C)[C@H]3CC[C@@]21C
- reduced [NADPH--hemoprotein reductase]: GENERIC:11964; reactive part FMNH2 (CHEBI:57618)
- O2 [dioxygen]: CHEBI:15379; formula O2, charge 0; SMILES O=O
Right side:
- 3beta,16alpha-dihydroxy-androst-5-en-17-one [16α-hydroxydehydroepiandrosterone]: CHEBI:27771; formula C19H28O3, charge 0; SMILES C[C@]12CC[C@H](O)CC1=CC[C@@H]1[C@@H]2CC[C@]2(C)C(=O)[C@H](O)C[C@@H]12
- acetate: CHEBI:30089; formula C2H3O2, charge -1; SMILES CC(=O)[O-]
- oxidized [NADPH--hemoprotein reductase]: GENERIC:11965; reactive part FMN (CHEBI:58210)
- H2O [water]: CHEBI:15377; formula H2O, charge 0; SMILES O
- 2 x H(+) [hydron]: CHEBI:15378; formula H, charge 1; SMILES [H+]
Reaction SMILES (left to right): [H][C@@]12C/C=C3/C[C@@H](O)CC[C@]3(C)[C@@]1([H])CC[C@@]1(C)[C@@]2([H])C[C@@H](O)[C@]1(O)C(C)=O.CC1=C(C)C=C2C(=C1)NC1=C(NC(=O)NC1=O)N2C[C@H](O)[C@H](O)[C@H](O)COP(=O)([O-])[O-].O=O>>[H][C@@]12C/C=C3/C[C@@H](O)CC[C@]3(C)[C@@]1([H])CC[C@]1(C)C(=O)[C@H](O)C[C@@]21[H].CC(=O)[O-].CC1=C(C)C=C2C(=C1)/N=C1/C(=O)[N-]C(=O)N=C1N2C[C@H](O)[C@H](O)[C@H](O)COP(=O)([O-])[O-].[H]O[H].[H+].[H+]
Status: approved, chemically balanced.

Enzymes curated in Swiss-Prot (17 proteins, 17 organisms):
- Homo sapiens (Human): CYP17A1, Steroid 17-alpha-hydroxylase/17,20 lyase (P05093; physiological direction left-to-right; experimental; PMID:25301938, PMID:27339894)
- Bison bison (American bison) (Bos bison): CYP17A1, Steroid 17-alpha-hydroxylase/17,20 lyase (Q9GMC7; physiological direction left-to-right; by similarity)
- Bos taurus (Bovine): CYP17A1, Steroid 17-alpha-hydroxylase/17,20 lyase (P05185; physiological direction left-to-right; by similarity)
- Capra hircus (Goat): CYP17A1, Steroid 17-alpha-hydroxylase/17,20 lyase (Q9N0U7; physiological direction left-to-right; by similarity)
- Cavia porcellus (Guinea pig): CYP17A1, Steroid 17-alpha-hydroxylase/17,20 lyase (Q64410; physiological direction left-to-right; by similarity)
- Equus caballus (Horse): CYP17A1, Steroid 17-alpha-hydroxylase/17,20 lyase (Q95328; physiological direction left-to-right; by similarity)
- Felis catus (Cat) (Felis silvestris catus): CYP17A1, Steroid 17-alpha-hydroxylase/17,20 lyase (Q9GMC8; physiological direction left-to-right; by similarity)
- Macaca fascicularis (Crab-eating macaque) (Cynomolgus monkey): CYP17A1, Steroid 17-alpha-hydroxylase/17,20 lyase (Q2XVA1; physiological direction left-to-right; by similarity)
- Macaca mulatta (Rhesus macaque): CYP17A1, Steroid 17-alpha-hydroxylase/17,20 lyase (Q8HYM9; physiological direction left-to-right; by similarity)
- Mesocricetus auratus (Golden hamster): CYP17A1, Steroid 17-alpha-hydroxylase/17,20 lyase (P70687; physiological direction left-to-right; by similarity)
- Mus musculus (Mouse): Cyp17a1, Steroid 17-alpha-hydroxylase/17,20 lyase (P27786; physiological direction left-to-right; by similarity)
- Ovis aries (Sheep): CYP17A1, Steroid 17-alpha-hydroxylase/17,20 lyase (Q29497; physiological direction left-to-right; by similarity)
- Pan troglodytes (Chimpanzee): CYP17A1, Steroid 17-alpha-hydroxylase/17,20 lyase (Q8HYN1; physiological direction left-to-right; by similarity)
- Papio cynocephalus (Yellow baboon): CYP17A1, Steroid 17-alpha-hydroxylase/17,20 lyase (Q8HYN0; physiological direction left-to-right; by similarity)
- Peromyscus leucopus (White-footed mouse): Cyp17a1, Steroid 17-alpha-hydroxylase/17,20 lyase (Q91Z85; physiological direction left-to-right; by similarity)
- Rattus norvegicus (Rat): Cyp17a1, Steroid 17-alpha-hydroxylase/17,20 lyase (P11715; physiological direction left-to-right; by similarity)
- Sus scrofa (Pig): CYP17A1, Steroid 17-alpha-hydroxylase/17,20 lyase (P19100; physiological direction left-to-right; by similarity)

Literature: PMID:27339894
